Reaction: 8 reduced 2[4Fe-4S]-[ferredoxin] (MNXM1089883) + 2,3-bis-O-(geranylgeranyl)-sn-glycerol 1-phosphate (MNXM741317) = 8 oxidized 2[4Fe-4S]-[ferredoxin] (MNXM1089884) + 2,3-bis-O-(phytanyl)-sn-glycerol 1-phosphate (MNXM145628)
Not balanced or not checked.
Compounds:
- reduced 2[4Fe-4S]-[ferredoxin] (MNXM1089883; rheaG:10002)
- 2,3-bis-O-(geranylgeranyl)-sn-glycerol 1-phosphate (MNXM741317; chebi:58837), C43H71O6P, charge -2, SMILES CC(C)=CCC/C(C)=C/CC/C(C)=C/CC/C(C)=C/COC[C@@H](COP(=O)([O-])[O-])OC/C=C(\C)CC/C=C(\C)CC/C=C(\C)CCC=C(C)C
- oxidized 2[4Fe-4S]-[ferredoxin] (MNXM1089884; rheaG:10004)
- 2,3-bis-O-(phytanyl)-sn-glycerol 1-phosphate (MNXM145628; chebi:73125), C43H87O6P, charge -2, SMILES CC(C)CCC[C@@H](C)CCC[C@@H](C)CCC[C@@H](C)CCOC[C@@H](COP(=O)([O-])[O-])OCC[C@H](C)CCC[C@H](C)CCC[C@H](C)CCCC(C)C

The same reaction in each source database:
- Rhea: 2,3-bis-O-(phytanyl)-sn-glycerol 1-phosphate + 8 oxidized 2[4Fe-4S]-[ferredoxin] = 2,3-bis-O-(geranylgeranyl)-sn-glycerol 1-phosphate + 8 reduced 2[4Fe-4S]-[ferredoxin] + 16 H(+)

Names: 2,3-bis-O-geranylgeranyl-sn-glycero-phospholipid reductase
EC numbers: 1.3.7.11 (2,3-bis-O-geranylgeranyl-sn-glycero-phospholipid reductase)
Source identifiers: Rhea 36159
MetaNetX MNXR167140
